Ortholog: methylmalonyl-CoA decarboxylase
KEGG ortholog K11264
Symbol: scpB, mmcD
EC: 4.1.1.-

Reactions catalysed:
(S)-Methylmalonyl-CoA <=> Propanoyl-CoA + CO2 (R00923)

Pathways:
Propanoate metabolism (map00640)
Metabolic pathways (map01100)

Genes in model organisms:
Escherichia coli K-12 MG1655: scpB

Cross-references:
COG: COG1024
GO: 0004492

References:
Haller T et al. Discovering new enzymes and metabolic pathways: conversion of succinate to propionate by Escherichia coli. Biochemistry 39:4622-9 (2000) doi:10.1021/bi992888d
